LRG1 (SGD:S000002399)
Organism: Saccharomyces cerevisiae S288C
Type: Gene Ontology causal activity model

Annotated activities:
- LRG1 has GTPase activator activity; input RHO1 [direct assay: PMID 15514049]
- LRG1 acts in cytogamy [mutant phenotype: PMID 15514049]
- LRG1 acts in regulation of fungal-type cell wall organization [genetic interaction: PMID 11447600]
- LRG1 acts in negative regulation of Rho protein signal transduction [genetic interaction: PMID 11713681]
- LRG1 acts in regulation of cell wall (1->3)-beta-D-glucan biosynthetic process [genetic interaction: PMID 11447600]
- LRG1 has zinc ion binding [automatically integrated combinatorial: PMID 30358795]
Other statements:
- LRG1 (located in cellular bud neck) [direct assay: PMID 11447600]
- LRG1 (located in cellular bud neck) [direct assay: PMID 23613772]
- LRG1 (located in cellular bud tip) [direct assay: PMID 11447600]
- LRG1 (located in cytoplasm) [high throughput direct assay: PMID 14562095]
- LRG1 (located in incipient cellular bud site) [direct assay: PMID 11447600]
- LRG1 (located in mating projection tip) [direct assay: PMID 15514049]
- LRG1 (located in mitochondrion) [high throughput direct assay: PMID 14576278]
- LRG1 (located in site of polarized growth) [direct assay: PMID 23613772]
- regulation of cell wall (1->3)-beta-D-glucan biosynthetic process